Regulated operon: cotH
Species: Bacillus subtilis 168
Database: DBTBS 4.1

Genes
Genes Synonyms Direction Genome position Function COG ID
cotH ywrH - 3716009..3717097 COG5337M

Operon evidence: Genome analysis
Reference: Naclerio G, et al. (1996)
Comments: Predicted terminators in Genbank Z93767 suggest a cotHB-ywrJ operon.

Promoters

Binding factor Regulation Location Absolute position Binding seq.(cis-element) Experimental evidence
GerE Negative +66:+83 3717114..3717131 AATAAAAGCCTAAAATTT Baccigalupi L, et al. (2004): RG FT, binding site mutation
SigK Promoter -44:+16 3717181..3717240 CAATTTGAAATCCTCCTTTTAAAAATATGTTAAGGATGAAGATCCTTACTACCCTCATAG Naclerio G, et al. (1996): PE DB

Terminator

No Data
